Caption: Next-generation metabolic screening (NGMS) results in xanthinuria type II. Panels b–e, show the feature intensity distribution in 26 control plasma samples (X-axis represents feature peak area in arbitrary units), and should be interpreted as described in Fig. . Red patient values. a xanthine dehydrogenase (XDH) (a1) and aldehyde oxidase (AO) function (a2). b Xanthine, m/z 151.02624 ([M − H] − adduct), retention time (RT) 2.02, is significantly increased in the patient sample (fold change 7.2). c 5-Hydroxyisourate, m/z 183.01634 ([M − H]− adduct), RT 1.47, is significantly decreased in the patient sample (fold change −15.4). d Urate, m/z 167.02137 ([M − H]− adduct), RT 1.49, is virtually absent in the patient sample (fold change −810.2). b–d represent perturbations resulting from defective xanthine dehydrogenase (XDH) function (see pathway in a1). e N-1-methyl-4/2-pyridone-5-carboxamide, m/z 153.0659 ([M + H] + adduct), RT 2.95, is virtually absent in the patient sample (fold change −232.4) due to defective AO function (see pathway in a2), and results are therefore indicative of type II
Paper: Next-generation metabolic screening: targeted and untargeted metabolomics for the diagnosis of inborn errors of metabolism in individual patients. Karlien L. M. Coene, et al. J Inherit Metab Dis. 2018;41(3):337-353. PMC5959972, F3
Pathway figure: Next-generation metabolic screening (NGMS) results in xanthinuria type II
